MNXR193029: reaction in the MetaNetX namespace

Reaction: a [protein]-N6-[(2S,3R)-2-amino-8-carboxyoctan-3-yl]-L-lysine + NAD(P) + H2O = NAD(P)H + (8S)-8-amino-7-oxononanoate + a [protein]-L-lysine
Not balanced or not checked.
Compounds:
- a [protein]-N6-[(2S,3R)-2-amino-8-carboxyoctan-3-yl]-L-lysine (MNXM1133948; metacycM:AON-Lys-Protein), C15H29N3O3*2, charge 0, SMILES [*]N[C@@H](CCCCN[C@H](CCCCCC(=O)[O-])[C@H](C)[NH3+])C([*])=O
- NAD(P) (MNXM137; metacycM:NAD-P-OR-NOP), C21H25N7O14P2*, charge -1, SMILES [*]O[C@@H]1[C@H](O)[C@@H](COP(=O)([O-])OP(=O)([O-])OC[C@H]2O[C@@H]([N+]3=CC=CC(C(N)=O)=C3)[C@H](O)[C@@H]2O)O[C@H]1N1C=NC2=C(N)N=CN=C21
- H2O (WATER; mnx:WATER), H2O, charge 0, SMILES [H]O[H]
- NAD(P)H (MNXM162231; metacycM:NADH-P-OR-NOP), C21H26N7O14P2*, charge -2, SMILES [*]O[C@@H]1[C@H](O)[C@@H](COP(=O)([O-])OP(=O)([O-])OC[C@H]2O[C@@H](N3C=CCC(C(N)=O)=C3)[C@H](O)[C@@H]2O)O[C@H]1N1C=NC2=C1N=CN=C2N
- (8S)-8-amino-7-oxononanoate (MNXM726864; chebi:149468), C9H17NO3, charge 0, SMILES C[C@H]([NH3+])C(=O)CCCCCC(=O)[O-]
- a [protein]-L-lysine (MNXM729235; metacycM:Protein-L-lysine), C6H13N2O*2, charge 1, SMILES [*]N[C@@H](CCCC[NH3+])C([*])=O

The same reaction in each source database:
- MetaCyc RXN-21307: (8S)-8-amino-7-oxononanoate + a [protein]-L-lysine + NAD(P)H => a [protein]-N6-[(2S,3R)-2-amino-8-carboxyoctan-3-yl]-L-lysine + H2O + NAD(P)+
